USE1 (unconventional SNARE in the ER 1 homolog (S. cerevisiae))
Signalling relations curated in SPIKE. Organism: Homo sapiens.

Interacts with: BSCL2 (Y2H) [PMID 16189514]